apo-[acyl-carrier protein] (Homo sapiens): relations recorded in Recon X
Pathway Commons derived these pairs by rule from the database's reactions. Any PMIDs belong to those reactions, and may not test the pair.

apo-[acyl-carrier protein] is produced from L-alanine [PMID 911815, 10049700, 10574970, 11389679, 11557028, 11564694 and 4 more]; L-argininium(1+) [PMID 911815, 10049700, 10574970, 11389679, 11557028, 11564694 and 4 more]; L-asparagine [PMID 911815, 10049700, 10574970, 11389679, 11557028, 11564694 and 4 more]; L-aspartate(1-) [PMID 911815, 10049700, 10574970, 11389679, 11557028, 11564694 and 4 more]; L-cysteine [PMID 911815, 10049700, 10574970, 11389679, 11557028, 11564694 and 4 more]; L-glutamate(1-) [PMID 911815, 10049700, 10574970, 11389679, 11557028, 11564694 and 4 more]; L-glutamine [PMID 911815, 10049700, 10574970, 11389679, 11557028, 11564694 and 4 more]; L-histidine [PMID 911815, 10049700, 10574970, 11389679, 11557028, 11564694 and 4 more]; L-isoleucine [PMID 911815, 10049700, 10574970, 11389679, 11557028, 11564694 and 4 more]; L-leucine [PMID 911815, 10049700, 10574970, 11389679, 11557028, 11564694 and 4 more]; L-lysinium(1+) [PMID 911815, 10049700, 10574970, 11389679, 11557028, 11564694 and 4 more]; L-methionine [PMID 911815, 10049700, 10574970, 11389679, 11557028, 11564694 and 4 more]; L-phenylalanine [PMID 911815, 10049700, 10574970, 11389679, 11557028, 11564694 and 4 more]; L-proline [PMID 911815, 10049700, 10574970, 11389679, 11557028, 11564694 and 4 more]; L-serine [PMID 911815, 10049700, 10574970, 11389679, 11557028, 11564694 and 4 more]; L-threonine [PMID 911815, 10049700, 10574970, 11389679, 11557028, 11564694 and 4 more]; L-tyrosine [PMID 911815, 10049700, 10574970, 11389679, 11557028, 11564694 and 4 more]; L-valine [PMID 911815, 10049700, 10574970, 11389679, 11557028, 11564694 and 4 more]; glycine [PMID 911815, 10049700, 10574970, 11389679, 11557028, 11564694 and 4 more]; holo-[acyl-carrier protein] [PMID 220505, 5671058].
apo-[acyl-carrier protein] is used to produce L-alanine [PMID 17466261]; L-argininium(1+) [PMID 17466261]; L-asparagine [PMID 17466261]; L-aspartate(1-) [PMID 17466261]; L-cysteine [PMID 17466261]; L-glutamate(1-) [PMID 17466261]; L-glutamine [PMID 17466261]; L-histidine [PMID 17466261]; L-isoleucine [PMID 17466261]; L-leucine [PMID 17466261]; L-lysinium(1+) [PMID 17466261]; L-methionine [PMID 17466261]; L-phenylalanine [PMID 17466261]; L-proline [PMID 17466261]; L-serine [PMID 17466261]; L-threonine [PMID 17466261]; L-tyrosine [PMID 17466261]; L-valine [PMID 17466261]; acyl-carrier protein [PMID 5553404, 5671058]; adenosine 3',5'-bismonophosphate(4-) [PMID 4561013, 12815048]; glycine [PMID 17466261]; holo-[acyl-carrier protein] [PMID 4561013, 12815048].
apo-[acyl-carrier protein] reacts with coenzyme A(4-) [PMID 4561013, 12815048]; pantetheine 4'-phosphate(2-) [PMID 5553404, 5671058].